What a Tangled Web We Weave: Emerging Resistance Mechanisms to Inhibition of the Phosphoinositide 3-kinase Pathway
What a Tangled Web We Weave: Emerging Resistance Mechanisms to Inhibition of the Phosphoinositide 3-kinase Pathway. Samuel J. Klempner, et al. Cancer Discov. ;3(12):10.1158/2159-8290.CD-13-0063. PMC3864542

HER2 and PI3K-targeted therapies result in FOXO3a-mediated feedback up-regulation of HER3 and IGF-1R and provide an escape from PI3K pathway inhibition. In the basal state AKT-mediated FOXO3a phosphorylation inhibits translocation of FOXO3a to the nucleus and provides a basal inhibition of RTK synthesis (A). In the presence of PI3K inhibition, via either upstream RTK blockade or small molecule inhibitors, decreased AKT activity allows FOXO3a to translocate to the nucleus and effect transcription of FOXO3a target genes, including HER3 and IGF-1R (B). The increased RTK expression mediates resistance to PI3K inhibition via increasing input into the PI3K pathway and alternate growth pathways including MAPK. Dotted lines represent multiple steps not shown graphically, line strength represents relative activation. RTK; receptor tyrosine kinase, PI3K; phosphoinositide 3-kinase, PTEN; phosphatase and tensin homolog, IRS1; insulin receptor substrate 1, AKT; protein kinase B, mTORC1; mammalian target of rapamycin complex 1, HER2; human epidermal growth factor receptor 2, HER3; human epidermal growth factor receptor 3, IGF-1R; insulin-like growth factor 1 receptor, FOXO3a; forkhead box O3a.

Candidate Homo sapiens genes, from OCR of the figure and alias matching: RPTOR, FOXO3, FOXO4, FOXO1, ERBB2, AKT3, MTOR, AKT1, AKT2, FOXO6, ERBB3
